(Gal)2 (GlcNAc)4 (Man)3 (Neu)2
KEGG glycan G03919

Properties:
* Mass: 2139.9
* Composition: (Gal)2 (GlcNAc)4 (Man)3 (Neu)2

Cross-references:
* CCSD
* GlyTouCan: G26456PW
* JCGGDB: JCGG-STR010558
